Candidate Homo sapiens genes, from OCR of the figure and alias matching: NOX1, EPO, NOX4, EPAS1, NCF2, NCF4, DUOX1, NOX3, CYBB, SGCB, NOX5, NCF1, CYBA, RAC1, DUOX2

Caption: The three proposed mechanisms through which inorganic nitrate reduces blood pressure. Nitrate is converted to NO via the enterosalivary pathway or the XOR‐catalysed nitrate‐nitrite‐NO pathway. NO can then activate soluble guanylyl cyclase (sGC), reducing blood pressure in the canonical manner. Further, it can inhibit superoxide production by NADPH oxidase, a vasoconstriction pathway stimulated by angiotensin II. Finally, NO can suppress hepatic erythropoietin (EPO) expression, reducing haemoglobin levels and thus the haematocrit.
Paper: Dietary inorganic nitrate: From villain to hero in metabolic disease?. Ben McNally, et al. Mol Nutr Food Res. 2016 Jan;60(1):67-78. PMC4863140, Figure 3
Pathway figure: Three proposed mechanisms through which inorganic nitrate reduces blood pressure
